Pathway figure: Proposed mechanism by which arginine inhibits tumor growth
Paper: Metabolic Analysis of Three-Dimensional Cultured Gastrointestinal Cancer Cells Suggests that l-Arginine Inhibits Tumor Growth by Affecting the Urea Cycle. Eri Tanaka, et al. Pathobiology. 2024 Dec 10;92(3). PMC12136530, F8
Automatic matches of the figure's words to Homo sapiens gene names (unchecked): CAD, ASL, ASS1, OTC, CPS1

Caption: Proposed mechanism by which arginine inhibits tumor growth. Summary of the relationships between arginine, urea cycle, and pyrimidine synthesis pathways inferred from the results of this study. Carbamoyl phosphate is necessary for the urea cycle and pyrimidine synthesis pathways. Therefore, the consumption of carbamoyl phosphate during arginine metabolism through the urea cycle may reduce carbamoyl aspartic acid in the pyrimidine synthesis pathway, thereby adversely affecting pyrimidine synthesis. ARG, arginase; ASL, argininosuccinate lyase; ASS1, argininosuccinate synthetase 1; ATC, aspartate carbamoyltransferase; CAD, carbamoyl-phosphate synthetase 2, aspartate transcarbamylase, and dihydroorotase; Carbamoyl-Asp, carbamoyl aspartic acid; Carbamoyl-P, carbamoyl phosphate; CPS, carbamoyl-phosphate synthetase; DHO, dihydroorotase; NO, nitric oxide; NOS, nitric oxide synthase; ORNT1, ornithine transporter 1; OTC, ornithine transcarbamylase
